TRAP-SMCC mediator complex

Organism: Homo sapiens

Subunits
Mediator of RNA polymerase II transcription subunit 1 (MED1, UniProt Q15648). Component of the Mediator complex, a coactivator involved in the regulated transcription of nearly all RNA polymerase II-dependent genes. Mediator functions as a bridge to convey information from gene-specific regulatory proteins to the basal RNA polymerase II transcription machinery. Mediator is recruited to promoters by direct interactions with regulatory proteins and serves as a scaffold for the assembly of a functional preinitiation complex with RNA polymerase II and the general transcription factors.
Mediator of RNA polymerase II transcription subunit 11 (MED11, UniProt Q9P086). Component of the Mediator complex, a coactivator involved in the regulated transcription of nearly all RNA polymerase II-dependent genes. Mediator functions as a bridge to convey information from gene-specific regulatory proteins to the basal RNA polymerase II transcription machinery. Mediator is recruited to promoters by direct interactions with regulatory proteins and serves as a scaffold for the assembly of a functional preinitiation complex with RNA polymerase II and the general transcription factors.
Mediator of RNA polymerase II transcription subunit 17 (MED17, UniProt Q9NVC6). Component of the Mediator complex, a coactivator involved in the regulated transcription of nearly all RNA polymerase II-dependent genes. Mediator functions as a bridge to convey information from gene-specific regulatory proteins to the basal RNA polymerase II transcription machinery. Mediator is recruited to promoters by direct interactions with regulatory proteins and serves as a scaffold for the assembly of a functional preinitiation complex with RNA polymerase II and the general transcription factors.
Mediator of RNA polymerase II transcription subunit 18 (MED18, UniProt Q9BUE0). Component of the Mediator complex, a coactivator involved in the regulated transcription of nearly all RNA polymerase II-dependent genes. Mediator functions as a bridge to convey information from gene-specific regulatory proteins to the basal RNA polymerase II transcription machinery. Mediator is recruited to promoters by direct interactions with regulatory proteins and serves as a scaffold for the assembly of a functional preinitiation complex with RNA polymerase II and the general transcription factors.
Mediator of RNA polymerase II transcription subunit 22 (MED22, UniProt Q15528). Component of the Mediator complex, a coactivator involved in the regulated transcription of nearly all RNA polymerase II-dependent genes. Mediator functions as a bridge to convey information from gene-specific regulatory proteins to the basal RNA polymerase II transcription machinery. Mediator is recruited to promoters by direct interactions with regulatory proteins and serves as a scaffold for the assembly of a functional preinitiation complex with RNA polymerase II and the general transcription factors.
Mediator of RNA polymerase II transcription subunit 25 (MED25, UniProt Q71SY5). Component of the Mediator complex, a coactivator involved in the regulated transcription of nearly all RNA polymerase II-dependent genes. Mediator functions as a bridge to convey information from gene-specific regulatory proteins to the basal RNA polymerase II transcription machinery. Mediator is recruited to promoters by direct interactions with regulatory proteins and serves as a scaffold for the assembly of a functional preinitiation complex with RNA polymerase II and the general transcription factors. Required for RARA/RXRA-mediated transcription.
Mediator of RNA polymerase II transcription subunit 29 (MED29, UniProt Q9NX70). Component of the Mediator complex, a coactivator involved in the regulated transcription of nearly all RNA polymerase II-dependent genes. Mediator functions as a bridge to convey information from gene-specific regulatory proteins to the basal RNA polymerase II transcription machinery. Mediator is recruited to promoters by direct interactions with regulatory proteins and serves as a scaffold for the assembly of a functional preinitiation complex with RNA polymerase II and the general transcription factors.
Mediator of RNA polymerase II transcription subunit 4 (MED4, UniProt Q9NPJ6). Component of the Mediator complex, a coactivator involved in the regulated transcription of nearly all RNA polymerase II-dependent genes. Mediator functions as a bridge to convey information from gene-specific regulatory proteins to the basal RNA polymerase II transcription machinery. Mediator is recruited to promoters by direct interactions with regulatory proteins and serves as a scaffold for the assembly of a functional preinitiation complex with RNA polymerase II and the general transcription factors.
Mediator of RNA polymerase II transcription subunit 8 (MED8, UniProt Q96G25). Component of the Mediator complex, a coactivator involved in the regulated transcription of nearly all RNA polymerase II-dependent genes. Mediator functions as a bridge to convey information from gene-specific regulatory proteins to the basal RNA polymerase II transcription machinery. Mediator is recruited to promoters by direct interactions with regulatory proteins and serves as a scaffold for the assembly of a functional preinitiation complex with RNA polymerase II and the general transcription factors. May play a role as a target recruitment subunit in E3 ubiquitin-protein ligase complexes and thus in ubiquitination and subsequent proteasomal degradation of target proteins.
Mediator of RNA polymerase II transcription subunit 19 (MED19, UniProt A0JLT2). Component of the Mediator complex, a coactivator involved in the regulated transcription of nearly all RNA polymerase II-dependent genes. Mediator functions as a bridge to convey information from gene-specific regulatory proteins to the basal RNA polymerase II transcription machinery. Mediator is recruited to promoters by direct interactions with regulatory proteins and serves as a scaffold for the assembly of a functional preinitiation complex with RNA polymerase II and the general transcription factors.